Caption: A general model of stomatal movement in plant defense against bacteria. The stomata are formed by two guard cells and the pore between them. The stomata are the main entry point of pathogen invasion. (A) When bacteria such as Pseudomonas syringae pv. tomato DC3000 (Pst DC3000) invade plants, pathogen-associated molecule patterns (PAMPs) can be sensed by membrane-localized pattern recognition receptors (PRRs) such as FLAGELLIN-SENSING 2 (FLS2). (B) FLS2 recruits its co-receptor BRI1-ASSOCIATED RECEPTOR KINASE 1 (BAK1) after perception of the PAMP to trigger rapid stomatal closure and limit bacterial invasion through ABA/SA signaling and a downstream kinase OPEN STOMATA 1 (OST1). (C) Pst DC3000 releases phytotoxin coronatine (COR) which is a structural mimic of JA conjugated to isoleucine (JA-Ile) to re-open stomata through the JA signaling pathway for more bacteria to infect plants. (D) A schematic diagram of stomatal movement during bacteria invasion.
Paper: The First Line of Defense: Receptor-like Protein Kinase-Mediated Stomatal Immunity. Zhe Wang, et al. Int J Mol Sci. 2022 Jan;23(1):343. PMC8745683, F1
Pathway figure: First Line of Defense: Receptor-like Protein Kinase-Mediated Stomatal Immunity
